Regulon: NagR regulon
Organism: Stenotrophomonas maltophilia K279a
Source: RegPrecise 3
Regulator type: Transcription factor
Regulation mode: repressor
Size: 9 genes in 4 operons
Method: comparative genomics reconstruction; positions are relative to the first gene's start codon
Biological process: N-acetylglucosamine utilization
Effector: N-acetylglucosamine
Regulator family: LacI
Regulator locus tag: Smlt4022
Regulog: NagR - Xanthomonadales

Regulated operons:
- nagK2-nixC-hex. Site: GTTGACATCGTTGTCAGC at -89 (score 5.7). Genes: nagK2 (Smlt4025): Predicted N-acetylglucosamine kinase, glucokinase-like (EC 2.7.1.59); nixC (Smlt4026): N-acetylglucosamine-regulated TonB-dependent outer membrane receptor; hex (Smlt4027): Beta-hexosaminidase (EC 3.2.1.52).
- nagP-nagR-nagB2-nagA. Site: GCTGACAACGATGTCAAC at -307 (score 5.7). Genes: nagP (Smlt4023): N-acetylglucosamine transporter, NagP; nagR (Smlt4022): Transcriptional regulator of N-acetylglucosamine utilization, LacI family; nagB2 (Smlt4021): Glucosamine-6-phosphate deaminase [isomerizing], alternative (EC 3.5.99.6); nagA (Smlt4020): N-acetylglucosamine-6-phosphate deacetylase (EC 3.5.1.25).
- chiA. Site: GATGACAACGTTGTCCCC at -155 (score 5.6). Genes: chiA (Smlt0682): Chitinase (EC 3.2.1.14).
- naxA. Site: ATTGACAGCGTTGTCAGG at -94 (score 5.7). Genes: naxA (Smlt2566): N-acetylglucosamine-regulated TonB-dependent outer membrane receptor.
